sanggenone C
Oryctolagus cuniculus, Comparative Toxicogenomics Database, MeSH C477157

Sanggenone C results in decreased expression of mRNA:
- ACP5, CTSK, NFATC1, TRAF6 (PMID 30217005)

Effects on cell and tissue processes:
- sanggenone C results in increased negative regulation of bone resorption, in Femur, Bone Marrow, Cells, Cultured (PMID 30217005)
- sanggenone C results in increased negative regulation of osteoclast differentiation, in Femur, Bone Marrow, Cells, Cultured (PMID 30217005)
